Candidate Homo sapiens genes, from OCR of the figure and alias matching: MAPK8, MAPK9, MAPK13, MAPK3, MAPK10, MAPK1, MAPK14, MAPK11, MAPK12

Caption: The Figure shows an example of the connection of the KEGG pathways Focal adhesion (partial pathway, Green genes) and MAPK signalling (partial pathway, blue genes). Both biochemical pathways indicate connections to each other (indicated in the boxes) and gene profiles were produced on the microarray.
Paper: Biochemical pathways analysis of microarray results: regulation of myogenesis in pigs. Marinus FW te Pas, et al. BMC Dev Biol. 2007;7:66-66. PMC1919358, F8
Pathway figure: The Figure shows an example of the connection of the KEGG pathways Focal adhesion (partial pathway, Green genes) and MAPK signalling (partial pathway, blue genes)
